4-hydroxy-3-methylbenzaldehyde:NADP+ oxidoreductase
KEGG reaction R11195

Equation
4-Hydroxy-3-methylbenzaldehyde + NADP+ + H2O <=> 4-Hydroxy-3-methylbenzoate + NADPH + H+

Compounds
- H2O (C00001, H2O)
- NADPH (C00005, C21H30N7O17P3)
- NADP+ (C00006, C21H29N7O17P3)
- H+ (C00080, H)
- 4-Hydroxy-3-methylbenzaldehyde (C21166, C8H8O2)
- 4-Hydroxy-3-methylbenzoate (C21167, C8H8O3)

Substrate-product pairs
- 4-Hydroxy-3-methylbenzaldehyde / 4-Hydroxy-3-methylbenzoate (RC00075)

Pathways
- Toluene degradation (map00623)
- Microbial metabolism in diverse environments (map01120)

Enzymes
- 4-hydroxybenzaldehyde dehydrogenase (NADP+) (EC 1.2.1.96)

Orthologs
- 4-hydroxybenzaldehyde dehydrogenase (NADP+) (pchA, K20199)
